Pathway: protoporphyrin-IX biosynthesis
Organism: Hydrogenovibrio crunogenus (strain DSM 25203 / XCL-2) (Thiomicrospira crunogena)

Class: Porphyrin-containing compound metabolism

Sub-pathway: 5-aminolevulinate from L-glutamyl-tRNA(Glu)
Step 1 of 2: Glutamyl-tRNA reductase, gene hemA (Tcr_0390), UniProt Q31IN7, EC 1.2.1.70
  (S)-4-amino-5-oxopentanoate + tRNA(Glu) + NADP(+) = L-glutamyl-tRNA(Glu) + NADPH + H(+) [RHEA:12344]
  Function: Catalyzes the NADPH-dependent reduction of glutamyl-tRNA(Glu) to glutamate 1-semialdehyde (GSA).
  Evidence for the pathway: by sequence model
Step 2 of 2: Glutamate-1-semialdehyde 2,1-aminomutase, gene hemL (Tcr_1570), UniProt Q31FB1, EC 5.4.3.8
  (S)-4-amino-5-oxopentanoate = 5-aminolevulinate [RHEA:14265]
  Cofactors: pyridoxal 5'-phosphate
  Location: Cytoplasm
  Evidence for the pathway: by sequence model

Sub-pathway: coproporphyrinogen-III from 5-aminolevulinate
Step 2 of 4: Porphobilinogen deaminase, gene hemC (Tcr_0112), UniProt Q31JG5, EC 2.5.1.61
  4 porphobilinogen + H2O = hydroxymethylbilane + 4 NH4(+) [RHEA:13185]
  Cofactors: dipyrromethane
  Function: Tetrapolymerization of the monopyrrole PBG into the hydroxymethylbilane pre-uroporphyrinogen in several discrete steps.
  Evidence for the pathway: by sequence model
Step 4 of 4: Uroporphyrinogen decarboxylase, gene hemE (Tcr_0123), UniProt Q31JF4, EC 4.1.1.37
  uroporphyrinogen III + 4 H(+) = coproporphyrinogen III + 4 CO2 [RHEA:19865]
  Location: Cytoplasm
  Evidence for the pathway: by sequence model
